Reaction: 2 a reduced ferredoxin [iron-sulfur] cluster + 2 H(+) + O2 + 1-18:1-2-16:2-monogalactosyldiacylglycerol = 2 an oxidized ferredoxin [iron-sulfur] cluster + 1-(9Z-octadecenoyl)-2-(7Z,10Z,13Z-hexadecatrienoyl)-3-beta-D-galactosyl-sn-glycerol + 2 H2O
Mass and charge balanced.

The same reaction in each source database:
- MetaCyc: 1-18:1-2-16:2-monogalactosyldiacylglycerol + dioxygen + 2 a reduced ferredoxin [iron-sulfur] cluster + 2 H+ => 1-18:1-2-16:3-monogalactosyldiacylglycerol + 2 H2O + 2 an oxidized ferredoxin [iron-sulfur] cluster

Names: sn-2 acyl-lipid omega-3 desaturase (ferredoxin)
EC numbers: 1.14.19.35 (sn-2 acyl-lipid omega-3 desaturase (ferredoxin))
Source identifiers: MetaCyc RXN-8303
MetaNetX MNXR122240
